# [125I]neuromedin U-23 (rat)
Type: peptide

Targets:
NMU1 receptor [NMUR1] (agonist; pKd 9.1-9.5; human; PMID 10894543, 10899166)
NMU2 receptor [NMUR2] (agonist; pKd 9.1; human; PMID 10899166)